Dimethylallyl diphosphate biosynthesis in Trichodesmium erythraeum (strain IMS101)

Class: Isoprenoid biosynthesis

Sub-pathway: dimethylallyl diphosphate from (2E)-4-hydroxy-3-methylbutenyl diphosphate
Step 1 of 1: 4-hydroxy-3-methylbut-2-enyl diphosphate reductase, gene ispH (Tery_4479), UniProt Q10WA8, EC 1.17.7.4
  isopentenyl diphosphate + 2 oxidized [2Fe-2S]-[ferredoxin] + H2O = (2E)-4-hydroxy-3-methylbut-2-enyl diphosphate + 2 reduced [2Fe-2S]-[ferredoxin] + 2 H(+) [RHEA:24488]
  dimethylallyl diphosphate + 2 oxidized [2Fe-2S]-[ferredoxin] + H2O = (2E)-4-hydroxy-3-methylbut-2-enyl diphosphate + 2 reduced [2Fe-2S]-[ferredoxin] + 2 H(+) [RHEA:24825]
  Cofactors: [4Fe-4S] cluster
  Evidence for the pathway: by sequence model
